RV 538
organism not stated, Comparative Toxicogenomics Database, MeSH C033110

RV 538 results in decreased activity of protein:
- UGCG (PMID 10037475)

Interactions in context:
- RV 538 promotes the reaction [TNF protein results in increased abundance of Ceramides] (PMID 10792026)
- [RV 538 results in decreased activity of UGCG protein] which results in decreased abundance of Ceramides (PMID 21500096)

Effects on cell and tissue processes:
- RV 538 promotes the reaction [TNF protein results in increased apoptotic DNA fragmentation], in U937 Cells (PMID 10792026)
- RV 538 promotes the reaction [TNF protein results in increased apoptotic process], in U937 Cells (PMID 10792026)
- [RV 538 results in decreased glycosphingolipid biosynthetic process] which results in increased abundance of Diglycerides, in Cells, Cultured (PMID 8086032)
- RV 538 results in decreased positive regulation of protein kinase C activity, in Cells, Cultured (PMID 8086032)
